phosphonoglycans biosynthetic gene cluster from Glycomyces sp. NRRL B-16210 (MIBiG BGC0000806)

Organism: Glycomyces sp. NRRL B-16210 (NCBI taxon 1463821)
Biosynthetic class: saccharide
Locus: KJ125437.1
Annotation: completeness unknown, quality questionable.

Compounds
- phosphonoglycans: bioactivity: exopolysaccharide

Genes, in cluster order
- AHL24449.1: glycoside hydrolase family 6
- AHL24450.1: TetR family transcriptional regulator. predicted role: regulatory
- AHL24451.1: EmrB/QacA subfamily drug resistance transporter. predicted role: transport
- AHL24452.1: 3-polyprenyl-4-hydroxybenzoate decarboxylase
- AHL24453.1: 4-hydroxybenzoate polyprenyltransferase. predicted role: biosynthetic, additional; domains ubiA
- AHL24454.1: hypothetical protein
- AHL24455.1: NADH-ubiquinone oxidoreductase chain K
- AHL24456.1: NADH-ubiquinone oxidoreductase chain L
- AHL24457.1: NADH-ubiquinone oxidoreductase chain M
- AHL24458.1: NADH-ubiquinone oxidoreductase chain N
- AHL24459.1: peptidase M48 Ste24P precursor
- AHL24460.1: short-chain dehydrogenase/reductase SDR. predicted role: biosynthetic, additional; domain order PKS_KR
- AHL24461.1: transcriptional regulator TetR family. predicted role: regulatory
- AHL24462.1: hypothetical protein
- AHL24463.1: excisonase family DNA-binding protein
- AHL24464.1: hypothetical protein
- AHL24465.1: proline dehydrogenase
- AHL24466.1: glycosyltransferase-like protein. predicted role: biosynthetic, additional
- AHL24467.1: group 1 glycosyltransferase. predicted role: biosynthetic, additional; domains Glycos_transf_1
- AHL24468.1: group 1 glycosyltransferase. predicted role: biosynthetic, additional; domains Glycos_transf_1
- AHL24469.1: acetyltransferase
- AHL24470.1: UDP-N-acetylglucosamine 2-epimerase. predicted role: biosynthetic, additional; domains Epimerase_2
- AHL24471.1: group 1 glycosyltransferase. predicted role: biosynthetic, additional; domains Glycos_transf_1
- AHL24472.1: UDP-N-acetyl-D-mannosaminuronic acid dehydrogenase. predicted role: biosynthetic, additional
- AHL24473.1: NAD-dependent dehydrogenase. predicted role: biosynthetic, additional
- AHL24474.1: glutamine-scyllo-inositol transaminase. predicted role: biosynthetic; domains DegT_DnrJ_EryC1, Aminotran_1_2
- AHL24475.1: xylose isomerase domain-containing protein
- AHL24476.1: hypothetical protein
- AHL24477.1: lipopolysaccharide biosynthesis glycosyltransferase
- AHL24478.1: hypothetical protein
- AHL24479.1: PEP mutase. predicted role: biosynthetic; domains CTP_transf_like, phosphonates, PEP_mutase
- AHL24480.1: phosphonopyruvate decarboxylase. predicted role: biosynthetic; domains TPP_enzyme_N, TPP_enzyme_C
- AHL24481.1: iron-containing alcohol dehydrogenase. predicted role: biosynthetic; domains Fe-ADH
- AHL24482.1: LicD family protein
- AHL24483.1: LicD family protein. predicted role: other
- AHL24484.1: CDP-glycerol:poly(glycerophosphate) glycerophosphotransferase. predicted role: biosynthetic, additional; domains Glycos_transf_2
- AHL24485.1: UDP-N-acetylglucosamine pyrophosphorylase related protein
- AHL24486.1: 2-C-methyl-D-erythritol 4-phosphate cytidylyltransferase. predicted role: biosynthetic; domains NTP_transf_3
- AHL24487.1: CDP-glycerol:poly(glycerophosphate) glycerophosphotransferase
- AHL24488.1: UDP-N-acetylglucosamine pyrophosphorylase-like protein
- AHL24489.1: group 1 glycosyltransferase. predicted role: biosynthetic, additional; domains Glycos_transf_1
- AHL24490.1: DNA topoisomerase I
- AHL24491.1: pyrophosphate-energized proton pump
- AHL24492.1: anti-sigma factor
- AHL24493.1: anti-sigma factor antagonist
- AHL24494.1: ATP-dependent RNA helicase. predicted role: other
- AHL24495.1: YcfA family protein
- AHL24496.1: hypothetical protein
- AHL24497.1: putative NagD-like phosphatase
- AHL24498.1: hypothetical protein
- AHL24499.1: amino acid permease. predicted role: biosynthetic, additional
- AHL24500.1: phosphoesterase PA-phosphatase related protein
- AHL24501.1: malate dehydrogenase
- AHL24502.1: putative membrane protein
- AHL24503.1: acyl-CoA dehydrogenase short chain specific protein. predicted role: biosynthetic, additional; domains Acyl-CoA_dh_M, Acyl-CoA_dh_1

References: PMID 24584498